Ubiquinone biosynthesis in Caulobacter sp. (strain K31)

Class: Cofactor biosynthesis

Member: Ubiquinone/menaquinone biosynthesis C-methyltransferase UbiE, gene ubiE (Caul_5074), UniProt B0T7D0, EC 2.1.1.163, 2.1.1.201
  a 2-demethylmenaquinol + S-adenosyl-L-methionine = a menaquinol + S-adenosyl-L-homocysteine + H(+) [RHEA:42640]
  a 2-methoxy-6-(all-trans-polyprenyl)benzene-1,4-diol + S-adenosyl-L-methionine = a 5-methoxy-2-methyl-3-(all-trans-polyprenyl)benzene-1,4-diol + S-adenosyl-L-homocysteine + H(+) [RHEA:28286]
  Function: Methyltransferase required for the conversion of demethylmenaquinol (DMKH2) to menaquinol (MKH2) and the conversion of 2-polyprenyl-6-methoxy-1,4-benzoquinol (DDMQH2) to 2-polyprenyl-3-methyl-6-methoxy-1,4-benzoquinol (DMQH2).
  Evidence for the pathway: by sequence model
Member: Ubiquinone biosynthesis O-methyltransferase, gene ubiG (Caul_0947), UniProt B0SW81, EC 2.1.1.222, 2.1.1.64
  a 3-demethylubiquinol + S-adenosyl-L-methionine = a ubiquinol + S-adenosyl-L-homocysteine + H(+) [RHEA:44380]
  a 3-(all-trans-polyprenyl)benzene-1,2-diol + S-adenosyl-L-methionine = a 2-methoxy-6-(all-trans-polyprenyl)phenol + S-adenosyl-L-homocysteine + H(+) [RHEA:31411]
  Evidence for the pathway: by sequence model
